Type: peptide

Targets:
1. SST2 receptor [SSTR2] (agonist, full agonist; pIC50 8.4; human; PMID 12937948)
2. SST3 receptor [SSTR3] (agonist, full agonist; pIC50 7.6; human; PMID 12937948)
3. SST5 receptor [SSTR5] (agonist, full agonist; pIC50 8.0; human; PMID 12937948)

Ligand: [111In,90Y]DOTA-NOC